MNXR199995: reaction in the MetaNetX namespace

Reaction: Yaequinolone J1 (MNXM1396880) = (4E)-2-methyl-6-methylidenenona-2,4-dienyl-quinolinone B (MNXM1559867)
Mass and charge balanced.

The same reaction in each source database:
- MetaCyc RXN-23359: (4E)-2-methyl-6-methylidenenona-2,4-dienyl-quinolinone B => yaequinolone J1
